RPP38 (ribonuclease P/MRP 38kDa subunit)
Signalling relations curated in SPIKE. Organism: Homo sapiens.

Interacts with: POP4 (IP) [PMID 16189514]; CRK [PMID 17474147]; POP7 (IP) [PMID 16189514]; SRC [PMID 17474147]; POP1 (IP) [PMID 16189514]; NCK1 [PMID 17474147]; ABL1 [PMID 17474147]; FYN [PMID 17474147]